L-tryptophan biosynthesis in Photorhabdus laumondii subsp. laumondii (strain DSM 15139 / CIP 105565 / TT01) (Photorhabdus luminescens subsp. laumondii)

Class: Amino-acid biosynthesis

Sub-pathway: L-tryptophan from chorismate
Step 2 of 5: Anthranilate phosphoribosyltransferase, gene trpD (plu2464), UniProt Q7N488, EC 2.4.2.18
  N-(5-phospho-beta-D-ribosyl)anthranilate + diphosphate = 5-phospho-alpha-D-ribose 1-diphosphate + anthranilate [RHEA:11768]
  Cofactors: Mg(2+)
  Evidence for the pathway: by sequence model
Step 5 of 5: Tryptophan synthase alpha chain, gene trpA (plu2467), UniProt Q7N485, EC 4.2.1.20
  (1S,2R)-1-C-(indol-3-yl)glycerol 3-phosphate + L-serine = D-glyceraldehyde 3-phosphate + L-tryptophan + H2O [RHEA:10532]
  Function: The alpha subunit is responsible for the aldol cleavage of indoleglycerol phosphate to indole and glyceraldehyde 3-phosphate.
  Evidence for the pathway: by sequence model
Step 5 of 5: Tryptophan synthase beta chain, gene trpB (plu2466), UniProt Q7N486, EC 4.2.1.20
  (1S,2R)-1-C-(indol-3-yl)glycerol 3-phosphate + L-serine = D-glyceraldehyde 3-phosphate + L-tryptophan + H2O [RHEA:10532]
  Cofactors: pyridoxal 5'-phosphate
  Function: The beta subunit is responsible for the synthesis of L-tryptophan from indole and L-serine.
  Evidence for the pathway: by sequence model
